Organism: Magnetospirillum magneticum AMB-1
Source: RegPrecise 3
Regulator type: Transcription factor
Regulation mode: repressor
Size: 1 genes in 1 operons
Method: comparative genomics reconstruction; positions are relative to the first gene's start codon

Regulated operons:
- groL. Site: TTGGCACTCGTCGCCGGAGAGTGCTAA at -388 (score 7.3). Genes: groL (amb0203): Heat shock protein 60 family chaperone GroEL.

Regulon: HrcA regulon
Biological process: Heat shock response
Effector: Heat shock
Regulator family: HrcA
Regulator locus tag: amb4497
Regulog: HrcA - Rhodospirillales
